cis-3-(3-carboxyethyl)-3,5-cyclohexadiene-1,2-diol (cpd08405) in ModelSEED biochemistry

formula C9H11O4, charge -1, mass 183.0; SMILES O=C([O-])CCC1=CC=C[C@@H](O)[C@H]1O; InChIKey RKDFGWAXBBGKMR-APPZFPTMSA-M

Synonyms: 3-(5,6-dihydroxycyclohexa-1,3-dien-1-yl)propanoate; 3-(cis-5,6-dihydroxycyclohexa-1,3-dien-1-yl)propanoate; 3-(cis-5,6-Dihydroxycyclohexa-1,3-dien-1-yl)propanoate; 3-(cis-5,6-dihydroxycyclohexa-1,3-dienyl)propanoate; 3-(cis-5,6-dihydroxycyclohexa-1,3-dienyl)propionate; 3-[rel-(5R,6S)-5,6-dihydroxycyclohexa-1,3-dien-1-yl]propanoate; cis-3-(carboxyethyl)-3,5-cyclohexadiene-1,2-diol; cis-3-(2-Carboxy-ethyl)-3,5-cyclo-hexadiene-1,2-diol

KEGG C11588; MetaCyc CARBOXYETHYL-3-5-CYCLOHEXADIENE-1-2-DIOL; ChEBI 60087; BiGG cechddd

Formed in:
- NADH + O2 + H+ + Phenylpropanoate => NAD + cis-3-(3-carboxyethyl)-3,5-cyclohexadiene-1,2-diol (rxn04597, EC 1.14.12.19)
Consumed in:
- NAD + cis-3-(3-carboxyethyl)-3,5-cyclohexadiene-1,2-diol => NADH + H+ + 2,3-Dihydroxyphenylpropanoate (rxn04599, EC 1.3.1.87)